Relations of Homo sapiens EPHX2 in Recon X, through Pathway Commons
The pairs below are inferred automatically from reactions and complexes. Any citations are for those, not for the pair itself.

EPHX2 catalyses a step that follows the step catalysed by ALOX12 [PMID 9870464, 10224163, 11323741, 19103881, 23504711, 25036362 and 1 more]; GPX4 [PMID 2377602, 3942774, 9837935, 10224163]; GSTK1 [PMID 3942774, 9755286].
EPHX2 catalyses a step that precedes the step catalysed by GPX4 [PMID 2377602, 3942774, 9837935, 10224163]; GSTK1 [PMID 3942774, 9755286]; UGT1A1 [PMID 10933884].
EPHX2 controls consumption of (-)-vernolic acid [PMID 10933884]; (5Z,9E,12S,14Z)-8,11,12-trihydroxyicosa-5,9,14-trienoate [PMID 3942774]; (5Z,9E,14Z)-(8xi,11R,12S)-11,12-epoxy-8-hydroxyicosa-5,9,14-trienoate [PMID 3942774]; (9R,10S)-9(10)-EpOME [PMID 10933884]; 15-Epi-lipoxin B5 [PMID 11034610]; 15-epi-lipoxin A4 [PMID 9870464, 11323741]; 15-epi-lipoxin B4 [PMID 9870464, 11323741]; 4,5-Dihydroxybenzo[a]pyrene; 9,10-Dihydroxybenzo[a]pyrene; Benzo[a]pyrene-4,5-oxide; Benzo[a]pyrene-9,10-oxide; lipoxin A4 [PMID 9870464, 11323741]; lipoxin B4 [PMID 9870464, 11323741].
EPHX2 controls production of (-)-vernolic acid [PMID 10933884]; (5Z,9E,12S,14Z)-8,11,12-trihydroxyicosa-5,9,14-trienoate [PMID 3942774]; (5Z,9E,14Z)-(8xi,11R,12S)-11,12-epoxy-8-hydroxyicosa-5,9,14-trienoate [PMID 3942774]; (9R,10S)-9(10)-EpOME [PMID 10933884]; 15-Epi-lipoxin B5 [PMID 11034610]; 15-epi-lipoxin A4 [PMID 9870464, 11323741]; 15-epi-lipoxin B4 [PMID 9870464, 11323741]; 4,5-Dihydroxybenzo[a]pyrene; 9,10-Dihydroxybenzo[a]pyrene; Benzo[a]pyrene-4,5-oxide; Benzo[a]pyrene-9,10-oxide; lipoxin A4 [PMID 9870464, 11323741]; lipoxin B4 [PMID 9870464, 11323741].